Pathway figure: Synaptic Dysfunction in Huntington’s Disease: Lessons from Genetic Animal Models
Paper: Synaptic Dysfunction in Huntington’s Disease: Lessons from Genetic Animal Models. Carlos Cepeda, et al. Neuroscientist. ;28(1):20-40. PMC9332072, F4

Caption: MSN GABAergic inputs onto output regions. Although GABA release from indirect pathway MSNs does not appear affected in HD, changes in GABA receptor subunits can be observed, along with reduced expression of GABA transporter GAT-3. This facilitates postsynaptic responses in GPe neurons. In the late stages of HD progression, the input of SNr/GPi neurons is significantly reduced. MSN = medium-sized spiny neuron; HD = Huntington’s disease.
